betamethasone-17,21-dipropionate
Homo sapiens, Comparative Toxicogenomics Database, MeSH C011175

Interactions in context:
- betamethasone-17,21-dipropionate inhibits the reaction [GSTP1 protein results in increased metabolism of 1-chloro-2,4-dinitrobenzene-glutathione conjugate] (PMID 23769903)
